Relations of Homo sapiens 2-phosphonatoglycolate(3-) in HumanCyc, through Pathway Commons
These relations were computed from reaction records, so a cited paper may support only one of the underlying steps.

2-phosphonatoglycolate(3-) is used to produce glycolate [PMID 2164460, 6290284].